Pathway figure: In Silico Analysis of Functionalized Hydrocarbon Production Using Ehrlich Pathway and Fatty Acid Derivatives in an Endophytic Fungus
Paper: In Silico Analysis of Functionalized Hydrocarbon Production Using Ehrlich Pathway and Fatty Acid Derivatives in an Endophytic Fungus. Kristopher A. Hunt, et al. J Fungi (Basel). 2021 Jun;7(6):435. PMC8228540, F2

Caption: Overview of functionalized hydrocarbon producing pathways relevant to A. sarcoides NRRL 50072. Three pathways are depicted: fatty acid derivatization, linoleic oxidation, and Ehrlich pathways [,,,]. Products from these pathways and their esters account for most observed FHs. ACP refers to the acyl carrier protein associated with fatty acid synthesis, while R refers to carbon backbones. Associated genetic annotations can be found in the .
